Pathway: L-valine biosynthesis
Organism: Cronobacter sakazakii (strain ATCC BAA-894) (Enterobacter sakazakii)

Class: Amino-acid biosynthesis

Sub-pathway: L-valine from pyruvate
Step 2 of 4: Ketol-acid reductoisomerase (NADP(+)), gene ilvC (ESA_03781), UniProt A7MQH1, EC 1.1.1.86
  (2R)-2,3-dihydroxy-3-methylbutanoate + NADP(+) = (2S)-2-acetolactate + NADPH + H(+) [RHEA:22068]
  (2R,3R)-2,3-dihydroxy-3-methylpentanoate + NADP(+) = (S)-2-ethyl-2-hydroxy-3-oxobutanoate + NADPH + H(+) [RHEA:13493]
  Cofactors: Mg(2+)
  Function: Involved in the biosynthesis of branched-chain amino acids (BCAA). Catalyzes an alkyl-migration followed by a ketol-acid reduction of (S)-2-acetolactate (S2AL) to yield (R)-2,3-dihydroxy-isovalerate. In the isomerase reaction, S2AL is rearranged via a Mg-dependent methyl migration to produce 3-hydroxy-3-methyl-2-ketobutyrate (HMKB). In the reductase reaction, this 2-ketoacid undergoes a metal-dependent reduction by NADPH to yield (R)-2,3-dihydroxy-isovalerate.
  Evidence for the pathway: by sequence model
